Organism: Homo sapiens
Source: UniProt location, location

Members (33):
- ADCY8, AP1B1, AP1G1, AP1M1, AP1M2, AP3B1, AP3B2, ARC, ATP6AP1, ATP6AP2, ATP6V0A1, ATP6V0B, ATP6V0C, ATP6V0D1, ATP6V0E2, ATP6V1A, ATP6V1B2, ATP6V1C1, ATP6V1D, ATP6V1E1, ATP6V1F, ATP6V1G2, ATP6V1H, DAB2, DBNL, DENND1A, HIP1, HIP1R, NECAP1, NECAP2, REEP6, RNASEK, SYT11

Category: Clathrin-coated vesicle membrane